Oxsr1 (oxidative-stress responsive 1)
Mus musculus, PhosphoSitePlus regulatory sites

Protein type: EC 2.7.11.1; KINASE; Kinase, protein; Protein kinase, STE; Protein kinase, Ser/Thr (non-receptor)
UniProt: Q6P9R2

Modified sites with a known effect (2):
- T185 phosphorylation: TRNKVRKtFVGTPCW | domain Pkinase | function: enzymatic activity, induced | process: cell motility, induced | PMID 21486947; 27400149
- S325 phosphorylation: VRRVPGSsGRLHKTE | function: enzymatic activity, induced; phosphorylation | PMID 24808538; 34289367
